Text mining of the figure suggests these Homo sapiens genes: IL16, NAMPT, SIRT1, SOX9

Caption: Schematic summary of a signaling pathway underlying IL-1β-induced dedifferentiation of primary cultured articular chondrocytes. A, schematic summary of SIRT1 function either as downstream of NAMPT signaling or as upstream of ERK and p38 kinase. B, 0.25 μg of GST, 0.5 μg of GST-ERK2, or 2.0 μg of GST-pERK fusion proteins were initially bound with glutathione-agarose beads for 2 h, and then each complex was incubated with the active form of 0.5 μg of His-SIRT1 fusion proteins for 12 h. The protein complexes were detected by Western blotting with anti-GST (top) or anti-His antibody (bottom).
Paper: Nicotinamide Phosphoribosyltransferase Is Essential for Interleukin-1β-mediated Dedifferentiation of Articular Chondrocytes via SIRT1 and Extracellular Signal-regulated Kinase (ERK) Complex Signaling. Eun-Hee Hong, et al. J Biol Chem. 2011 Aug 12;286(32):28619-28631. PMC3151103, FIGURE 9
Pathway figure: Schematic summary of a signaling pathway underlying IL-1Beta-induced dedifferentiation of primary cultured articular chondrocytes
